NQO1 (Homo sapiens): relations recorded in PathBank
These relations were computed from reaction records, so a cited paper may support only one of the underlying steps.

NQO1 catalyses a step that follows the step catalysed by GAPDH; HSD17B3; HSD3B1; LDHA; MDH1; UGDH.
NQO1 catalyses a step that precedes the step catalysed by GAPDH; HSD17B3; HSD3B1; MDH1; UGDH.